Source: MetaCyc pathway diagram

Processes:
1. (indol-3-yl)acetate + SAM => SAH + methyl (indol-3-yl)acetate
   catalysed by: indole-3-acetate carboxyl methyltransferase (needs or is activated by Zn2+, K+) (inhibited by Mn2+, Fe2+, Cu2+); indole-3-acetate carboxyl methyltransferase
2. H2O + methyl (indol-3-yl)acetate => H+ + MeOH + (indol-3-yl)acetate
   catalysed by: AT3G10870 (inhibited by Zn2+, Fe3+, Cu2+, Fe2+)

Pathway name: methyl indole-3-acetate interconversion

Identifier: PWY-6303
